MSH6 (mutS homolog 6 (E. coli))
Signalling relations curated in SPIKE. Organism: Homo sapiens.

- Member of: MUTS homologs (family); MutS-alpha complex (complex); BASC (complex)
- Upstream: ATM regulates (effect not stated) MSH6 by phosphorylation [Matsuoka 2007, PMID 17525332]
- Upstream: ATR regulates (effect not stated) MSH6 by phosphorylation. QIN [Mu 2007, PMID 17478428]
- Upstream: ATP activates (+) the regulation of MUTL-alpha by MutS-alpha complex by physical interaction, acting on MSH6 [Li 2008, PMID 18157157]
- Interacts with: PSMD4 (IP) [PMID 16990800]; DBP [PMID 15140983]; MSH2 (Y2H) [PMID 17145710]; MED9 (Y2H) [PMID 17145710]; MCC (Y2H) [PMID 17145710]; CASP4 (Y2H) [PMID 17145710, 17353931]; PCNA (IP) [PMID 16189514, 18157157]; MYC (IP) [PMID 17353931]; BRCA1 (Y2H) [PMID 17145710]